KCNJ15 (Homo sapiens): relations recorded in Comparative Toxicogenomics Database
Gene-to-gene relations here were derived automatically, often by joining two papers through a shared chemical. They need not mean that one gene acts on the other.

KCNJ15 has its expression controlled by TGFB1 [PMID 30165855].
KCNJ15 is affected by 17beta-estradiol [PMID 30165855]; 4,4'-sulfonyldiphenol [PMID 31601247]; ATP [PMID 15328350]; CGP 52608 [PMID 28238834]; Lactic Acid [PMID 30851411]; Selenium [PMID 17293063]; aristolochic acid A [PMID 33212167]; arsenite(3-) [PMID 23974009]; barium(0) [PMID 15328350]; benzo[a]pyrene [PMID 27901495]; bisphenol A [PMID 27685785, 31601247]; caesium atom [PMID 15328350]; calcitriol [PMID 16002434]; copper(II) sulfate [PMID 19549813]; crocidolite asbestos [PMID 25351596]; diazinon [PMID 22964155]; formaldehyde [PMID 23649840]; hydroquinone [PMID 31256213]; isotretinoin [PMID 20436886]; naphthoquinone [PMID 23811387]; nickel atom [PMID 25583101]; ochratoxin A [PMID 22124623]; ozone [PMID 26035830, 35430440]; protein kinase inhibitor [PMID 28003376]; rosuvastatin calcium [PMID 18192897].
KCNJ15 is affected by sodium arsenite [PMID 34032870]; testosterone [PMID 33359661].
KCNJ15 is in a complex with RORA.